Organism: Homo sapiens
Source: CORUM
Cell line: HEK293 cells
Purification: anti tag coimmunoprecipitation
Reference: PMID 27215387

Subunits (5):
- STK3 (serine/threonine kinase 3): Serine/threonine-protein kinase 3
- STK4 (serine/threonine kinase 4): Serine/threonine-protein kinase 4
- PCBP1 (poly(rC) binding protein 1): Poly(rC)-binding protein 1
- SAV1 (salvador family WW domain containing protein 1): Protein salvador homolog 1
- LATS1 (large tumor suppressor kinase 1): Serine/threonine-protein kinase LATS1

Complex: LATS1-PCBP1-SAV1-STK3-STK4 complex
